# all-trans-4-Hydroxyretinoic acid
KEGG compound C16677

## Properties
- Formula: C20H28O3
- Exact mass: 316.2038
- Mol weight: 316.43

## Reactions
- Retinoate + [Reduced NADPH---hemoprotein reductase] + Oxygen <=> all-trans-4-Hydroxyretinoic acid + [Oxidized NADPH---hemoprotein reductase] + H2O (R08392, EC 1.14.14.1, 1.14.14.-)

## Pathways
- Retinol metabolism (map00830)
- Metabolic pathways (map01100)

## Classification
- Lipids > PR  Prenol lipids > PR01 Isoprenoids > PR0109 Retinoids

## Cross-references
- PubChem: 51091000
- ChEBI: 63795
- LIPIDMAPS: LMPR01090025
- J-GLOBAL: J557.295I
